MNXR206328: reaction in the MetaNetX namespace

Reaction: (4S)-perillyl alcohol (MNXM731537) [side 1] = (4S)-perillyl alcohol (MNXM731537) [side 2]
Mass and charge balanced. Transport between compartments.
Compounds:
- (4S)-perillyl alcohol (MNXM731537; chebi:10782), C10H16O, charge 0, SMILES C=C(C)[C@@H]1CC=C(CO)CC1

The same reaction in each source database:
- VMH PERILLYLte: perillyl alcohol [extracellular] => perillyl alcohol [cytosol]
